Class II HDACs  (Class II histone deacetylases (4, 5, 7, 9))
Signalling relations curated in SPIKE. Organism: Homo sapiens.

- Family with members: HDAC9, HDAC4, HDAC5, HDAC7
- Upstream: CAMK2 activates (+) Class II HDACs  by mrna stability, acting on HDAC9 [Anderson 2009, PMID 19422097]